lauric acid
Danio rerio, Comparative Toxicogenomics Database, MeSH C030358

Effects on cell and tissue processes:
- [perfluorooctane sulfonic acid results in increased lauric acid metabolic process] which results in increased abundance of lauric acid, in Embryo, Nonmammalian (PMID 33581636)
